Kinetic measurements of one enzymatic reaction
Homo sapiens: (S)-2-hydroxy-acid oxidase (EC 1.1.3.15).
  - forward direction; rate law Michaelis-Menten; recombinant; pH 7.5, 37 °C; concentration(unknown compound) 1e-07 M, kcat 0.08 ± 0.003 s^-1, concentration(2-Hydroxyoctanoate) 2.5e-05 to 0.001 M, Km(2-Hydroxyoctanoate) 4e-05 ± 5e-06 M, kcat/Km(2-Hydroxyoctanoate) 1900 ± 200 M^-1 s^-1

Reaction: O2 + 2-Hydroxyoctanoate <-> H2O2 + 2-Oxooctanoate (SABIO-RK)